# E2F5 (E2F transcription factor 5)

Organism: Homo sapiens
Source: HTRIdb
Content: experimentally verified transcription factor binding to human genes, grouped by technique and paper

Chromatin Immunoprecipitation, PMID 15735762 (1):
MT1G

Chromatin Immunoprecipitation, PMID 17106239 (1):
- BRCA1 (BRCA1 DNA repair associated)
